# (GlcNAc)1 (GlcNAc1N)1 (Man)6
KEGG glycan G05499

## Properties
- Mass: 1396.3
- Composition: (GlcNAc)1 (GlcNAc1N)1 (Man)6
